Lipoic acid metabolism in Kluyveromyces marxianus
Subsystem of Kluyveromyces_marxianus-GEM, a genome-scale metabolic model of Kluyveromyces marxianus. It holds 3 reactions and 2 genes.

1. apoprotein[c]+lipoyl-AMP[c]<=>AMP[c]+protein N6-(lipoyl)lysine[c], EC 2.7.7.63
   apoprotein + lipoyl-AMP <=> AMP + H+ + protein N6-(lipoyl)lysine  (cytoplasm)
   Genes: AIM22 [KLMA_50095]

2. octanoyl-[acp]:protein N6-octanoyltransferase, EC 2.3.1.181
   apoprotein + octanoyl-ACP <=> ACP1 + protein N6-(octanoyl)lysine  (mitochondrion)
   Genes: LIPB [KLMA_50581]

3. lipoyl-[acp]:protein N6-lipoyltransferase, EC 2.3.1.181
   apoprotein + lipoyl-[acp] <=> ACP1 + protein N6-(lipoyl)lysine  (mitochondrion)
   Genes: LIPB [KLMA_50581]